Organism: Xanthomonas citri pv. citri (strain 306)

Member: 8-amino-7-oxononanoate synthase, gene bioF (XAC0387), UniProt Q8PQD8, EC 2.3.1.47
  6-carboxyhexanoyl-[ACP] + L-alanine + H(+) = (8S)-8-amino-7-oxononanoate + holo-[ACP] + CO2 [RHEA:42288]
  Cofactors: pyridoxal 5'-phosphate
  Function: Catalyzes the decarboxylative condensation of pimeloyl-[acyl-carrier protein] and L-alanine to produce 8-amino-7-oxononanoate (AON), [acyl-carrier protein], and carbon dioxide.
  Evidence for the pathway: by sequence model
Member: Pimeloyl-[acyl-carrier protein] methyl ester esterase, gene bioH (XAC0385), UniProt Q8PQE0, EC 3.1.1.85
  6-carboxyhexanoyl-[ACP] methyl ester + H2O = 6-carboxyhexanoyl-[ACP] + methanol + H(+) [RHEA:42700]
  Location: Cytoplasm
  Function: The physiological role of BioH is to remove the methyl group introduced by BioC when the pimeloyl moiety is complete. It allows to synthesize pimeloyl-ACP via the fatty acid synthetic pathway through the hydrolysis of the ester bonds of pimeloyl-ACP esters.
  Evidence for the pathway: by sequence model

Sub-pathway: biotin from 7,8-diaminononanoate
Step 1 of 2: ATP-dependent dethiobiotin synthetase BioD, gene bioD (XAC3616), UniProt Q8PGK0, EC 6.3.3.3
  (7R,8S)-7,8-diammoniononanoate + CO2 + ATP = (4R,5S)-dethiobiotin + ADP + phosphate + 3 H(+) [RHEA:15805]
  Cofactors: Mg(2+)
  Location: Cytoplasm
  Evidence for the pathway: by sequence model
Step 2 of 2: Biotin synthase, gene bioB (XAC0388), UniProt Q8PQD7, EC 2.8.1.6
  (4R,5S)-dethiobiotin + (sulfur carrier)-SH + 2 reduced [2Fe-2S]-[ferredoxin] + 2 S-adenosyl-L-methionine = (sulfur carrier)-H + biotin + 2 5'-deoxyadenosine + 2 L-methionine + 2 oxidized [2Fe-2S]-[ferredoxin] [RHEA:22060]
  Cofactors: [4Fe-4S] cluster, [2Fe-2S] cluster
  Evidence for the pathway: by sequence model

Pathway: biotin biosynthesis (cofactor biosynthesis) in Xanthomonas citri pv. citri (strain 306).
